Inositol 1-phosphate (cpd00867) in ModelSEED biochemistry

formula C6H11O9P, charge -2, mass 259.0; SMILES O=P([O-])([O-])O[C@@H]1[C@H](O)[C@H](O)[C@@H](O)[C@H](O)[C@H]1O; InChIKey INAPMGSXUVUWAF-UOTPTPDRSA-L

Synonyms: (1S,2R,3R,4S,5S,6R)-2,3,4,5,6-pentahydroxycyclohexyl phosphate; 1-D-myo-inositol-1-p; 1D-myo-inositol (1)-monophosphate; 1D-myo-inositol 1-monophosphate; 1D-myo-inositol 1-phosphate; 1D-myo-Inositol 1-monophosphate; 1D-myo-Inositol 1-phosphate; 1D-myo-inositol 1-phosphate dianion

KEGG C01177; MetaCyc D-MYO-INOSITOL-1-MONOPHOSPHATE; ChEBI 58433; BiGG mi1p__D

Formed in:
- D-glucose-6-phosphate => Inositol 1-phosphate (rxn00609)
- ATP + L-Inositol <=> ADP + H+ + Inositol 1-phosphate (rxn00878, EC 2.7.1.64)
- H2O + Inositol 1,3-bisphosphate => Phosphate + Inositol 1-phosphate (rxn02388, EC 3.1.3.64)
- H2O + sn-glycero-3-Phospho-1-inositol => H+ + Glycerol + Inositol 1-phosphate (rxn02389, EC 3.1.4.43)
- H2O + D-myo-Inositol 1,2-cyclic phosphate => H+ + Inositol 1-phosphate (rxn02390, EC 3.1.4.43)
- H2O + 1-Phosphatidyl-myo-inositol <=> H+ + Inositol 1-phosphate + 1,2-Diacyl-sn-glycerol (rxn06362, EC 3.1.4.3, 4.6.1.13)
- H2O + 1-Phosphatidyl-myo-inositol <=> H+ + Inositol 1-phosphate + 1,2-Diacyl-sn-glycerol dihexadecanoyl (rxn10633)
- H2O + 0.01 Inositol phosphorylceramide, ceramide-1 (24C), yeast-specific <=> H+ + Inositol 1-phosphate + Ceramide-1 Sphinganine:n-C24:0) (rxn13326)
- H2O + 0.01 Inositol phosphorylceramide, ceramide-1 (26C), yeast-specific <=> H+ + Inositol 1-phosphate + Ceramide-1 Sphinganine:n-C26:0) (rxn13327)
- H2O + 0.01 Inositol phosphorylceramide, ceramide-2 (24C), yeast-specific <=> H+ + Inositol 1-phosphate + Ceramide-2 Phytosphingosine:n-C24:0) (rxn13328)
- H2O + 0.01 Inositol phosphorylceramide, ceramide-2 (26C), yeast-specific <=> H+ + Inositol 1-phosphate + Ceramide-2 Phytosphingosine:n-C26:0) (rxn13329)
- H2O + 0.01 Inositol phosphorylceramide, ceramide-3 (24C), yeast-specific <=> H+ + Inositol 1-phosphate + Ceramide-3 Phytosphingosine:n-C24:0OH) (rxn13330)
- H2O + 0.01 Inositol phosphorylceramide, ceramide-3 (26C), yeast-specific <=> H+ + Inositol 1-phosphate + Ceramide-3 Phytosphingosine:n-C26:0OH) (rxn13331)
- H2O + phosphatidyl-1D-myo-inositol-C160 <=> H+ + Inositol 1-phosphate + 1,2-Diacyl-sn-glycerol dihexadecanoyl (rxn13518)
- H2O + 1D-myo-inositol (1,2) biphosphate => Phosphate + Inositol 1-phosphate (rxn24275)
- H2O + Phosphatidylinositol <=> ADP + Inositol 1-phosphate + 1,2-Diacyl-sn-glycerol (rxn31671, EC 3.1.4.3)
- H2O + Phosphatidylinositol <=> H+ + Inositol 1-phosphate + 1,2-Diacyl-sn-glycerol (rxn39389)
- H2O + IPC <=> H+ + Inositol 1-phosphate + Alpha-hydroxyphytoceramides (rxn42767)
- H2O + L-1-phosphatidyl-inositols <=> H+ + Inositol 1-phosphate + 1,2-Diacyl-sn-glycerol (rxn43382, EC 3.1.4.11)
- H2O + L-1-phosphatidyl-inositols <=> H+ + Inositol 1-phosphate + a 1,2-diacyl-sn-glycerol (rxn51742)
- H2O + an N-acyl-(4R)-4-hydroxysphinganine-1-phosphoinositol <=> H+ + Inositol 1-phosphate + Ceramide II (rxn53946)
- H2O + an inositol-1-phosphoceramide <=> H+ + Inositol 1-phosphate + an N-acyl-sphingoid base (rxn53947)
- H2O + IPC <=> H+ + Inositol 1-phosphate + a very-long-chain (2'R)-2'-hydroxy-phytoceramide (rxn60071)
Consumed in:
- H2O + Inositol 1-phosphate => Phosphate + L-Inositol (rxn00881, EC 3.1.3.25)
- N-Acetyl-D-glucosamine + Inositol 1-phosphate <=> Phosphate + 1D-myo-inositol 2-Acetamido-2-deoxy-D-glucopyranoside (rxn10801)